Pathway figure: Severe acute intermittent hypoxia-induced phrenic long-term facilitation
Paper: Mechanisms of severe acute intermittent hypoxia-induced phrenic long-term facilitation. Nicole L. Nichols, et al. J Neurophysiol. 2021 Apr 1;125(4):1146-1156. PMC8282229, F1

Caption: Working model of sAIH-induced pLTF. pLTF can be regulated by Gq (5-HT2A/B) or Gs (A2A) protein-coupled metabotropic receptors (the Q and S pathways, respectively). Following severe AIH, we hypothesize that activation of A2A receptors activates adenyl cyclase (AC) and cAMP, with subsequent activation of EPAC, PI3K/Akt, mTORC, and iTrkB. Activation of EPAC drives PI3K activation, phosphorylating Akt to cause pLTF. In contrast, following moderate AIH, both 5-HT2 isoforms are activated, with 5-HT2A receptor activation increasing MEK/ERK activity. Both 5-HT2 isoforms then utilize downstream signaling via BDNF, TrkB and PKCθ, although this convergence has not been verified. We further hypothesized that the S pathway is constrained by NADPH oxidase (NOX), whereas the Q pathway is constrained by PKA activity. We intrathecally delivered the inhibitors to key enzymes in this working cellular model, including: 1) ESI-05 (targeting EPAC), 2) PI828 (targeting PI3K/Akt), 3) KT-5720 (targeting PKA), 4) UO126 (targeting MEK/ERK), and 5) apocynin (targeting NADPH oxidase). AIH, acute intermittent hypoxia; BDNF, brain-derived neurotrophic factor; EPAC, exchange protein activated by cyclic AMP; mTORC, mammalian target of rapamycin; PI3K/Akt, phosphatidylinositol 3-kinase/Akt; pLTF, phrenic long-term facilitation; sAIH, severe AIH.
